FMP10 (SGD:S000000984)
Organism: Saccharomyces cerevisiae S288C
Type: Gene Ontology causal activity model

Annotated activities:
- FMP10 has protein carrier activity; input RIP1; occurs in mitochondrial inner membrane; part of mitochondrial respiratory chain complex III assembly [PMID 39623166]
Other statements:
- FMP10 (located in mitochondrion) [PMID 14562095]
- FMP10 (located in mitochondrion) [PMID 14576278]
- FMP10 (located in mitochondrion) [PMID 16823961]
- FMP10 (located in mitochondrion) [PMID 24390141]
- FMP10 (located in mitochondrion) [PMID 24769239]